USP16 (ubiquitin specific peptidase 16)
Homo sapiens, CollecTRI2

Regulator class: transcription cofactor
Content: signed links from curated resources and from text mining of abstracts (ExTRI2); counts in brackets are statements of an increase or a decrease

Activated targets (4):
- CDKN1A (cyclin dependent kinase inhibitor 1A): ExTRI2; PMID 36197973, 26699484
- CDKN2A (cyclin dependent kinase inhibitor 2A): ExTRI2 (2 up, 0 down); PMID 35311644, 30504774
- CLU (clusterin): ExTRI2; PMID 36197973
- PTEN (phosphatase and tensin homolog): ExTRI2; PMID 29179215

Repressed targets (1):
- AXIN2 (axin 2): ExTRI2; PMID 30504774

Targets with no sign in the literature, given a positive sign by the database's default rules (3):
- FAU (FAU ubiquitin like and ribosomal protein S30 fusion): ExTRI2; PMID 37443395
- LDLR (low density lipoprotein receptor): ExTRI2; PMID 32999190
- SRPRB (SRP receptor subunit beta): ExTRI2; PMID 34136489
